Curated chemical-gene interactions, Comparative Toxicogenomics Database
Organism: Homo sapiens

The compound results in increased secretion of protein:
- CXCL8, IL6 (PMID 21334316)

The compound results in increased expression of mRNA:
- IL4 (PMID 21252390)

Interactions in context:
- [zopolrestat results in decreased activity of AKR1B1 protein] inhibits the reaction [the compound results in increased abundance of Reactive Oxygen Species] (PMID 21334316)
- [zopolrestat results in decreased activity of AKR1B1 protein] inhibits the reaction [the compound results in increased secretion of Dinoprostone] (PMID 21334316)
- [zopolrestat results in decreased activity of AKR1B1 protein] which results in decreased susceptibility to the compound (PMID 21334316)
- zopolrestat inhibits the reaction [the compound results in increased secretion of CXCL8 protein] (PMID 21334316)
- zopolrestat inhibits the reaction [the compound results in increased secretion of IL6 protein] (PMID 21334316)

Compound: Antigens, Plant (MeSH D052179)
